Reactions and enzymes of one metabolic pathway
- acridone synthase (EC 2.3.1.159); chalcone synthase (EC 2.3.1.74) [Arabidopsis thaliana CHS; Bacillus subtilis subsp. subtilis str. 168 bcsA]: 3 malonyl-CoA + 4-coumaroyl-CoA = 4 CoA + naringenin chalcone + 3 CO2
   note: multi-step reaction; natural substrates, multi-step reaction
   ids: KEGG R01613; MetaCyc NARINGENIN-CHALCONE-SYNTHASE-RXN; SABIO-RK 1758; BRENDA BR44076
-  (EC 2.3.1); chalcone synthase (EC 2.3.1.74) [Arabidopsis thaliana CHS; Bacillus subtilis subsp. subtilis str. 168 bcsA]: 4-coumaroyl-CoA + 3 malonyl-CoA = 4-coumaroyltriacetic acid lactone + 4 CoA + 3 CO2
   note: natural substrates
   ids: MetaCyc RXN-7822; SABIO-RK 15571; BRENDA BS420047
Gene names in square brackets are Swiss-Prot proteins with that EC number.

Pathway: aromatic polyketides biosynthesis (MetaCyc pathway; reactions matched in BKMS-react)